Diclosulam
KEGG compound C18821

## Properties
* Formula: C13H10Cl2FN5O3S
* Exact mass: 404.9865
* Mol weight: 406.22

## Classification
* Pesticides > Pesticides > Herbicides > Anilide herbicides

## Cross-references
* CAS: 145701-21-9
* PubChem: 124489495
* ChEBI: 81984
